Atg_stress_v10 (GINsim logical model, repository saran-pankaew/autophagy) (part 2 of 2)

- Cytochrome C: symbol Cyt_C; levels 0-1. MOMP [1,max] ; positive "Apoptosis Regulation at the Mitochondrial Outer Membrane" PMID : 24453042
- Caspase 9/APAF1 complexe: symbol Caspase9_APAF1_C; levels 0-1. Cyt_C [1,max] ; positive "Caspases: a molecular switch node in the crosstalk between autophagy and apoptosis." PMID : 25285039
- Caspase3/6/7 complexe: symbol Caspase_3_6_7_C; levels 0-1. Caspase9_APAF1_C [1,max] ; positive "Caspases: a molecular switch node in the crosstalk between autophagy and apoptosis." PMID : 25285039
- BIM: symbol BCL2L11; levels 0-1. BCL2L11  JNK [1,max] ; negative Fact : Phopshorilation by JNK prevent the interaction of BIM with BCN1 "Self-consumption: the interplay of autophagy and apoptosis" PMID : 24401948  NFkappaB [1,max] ; negative Fact : downregulation of transcription by NFkappaB "Regulation of autophagy by stress-responsive transcription factors" PMID : 23726895  "The impact of the endoplasmic reticulum protein-folding environment on cancer development" PMID: 25145482 "Mechanisms of ER Stress-Mediated Mitochondrial Membrane Permeabilization" PMID: 20169117
- JNK: symbol MAPK8; levels 0-1. PKD [1,max] ; positive Fact : PKD phosphorilate JNK, activating its pathways. Organism : HEK293 Confidence : 8/10 "DAP kinase regulates JNK signaling by binding and activating protein kinase D under oxidative stress" PMID : 17703233  SQSTM1 [1,max] ; negative Fact : SQSTM1 interact and inhibit MAPK8 (JNK) through its PB1 domain "p62: a versatile multitasker takes on cancer" PMID : 22424619  JIP [1,max] ; positive Kinesin-1 [1,max] ; positive Fact : JIP and Kinesin-1 are activated when Tubulin is hyperacetilated during starvation, allowing them to activated JNK, notably its activity of direupti
- 14-3-3: symbol YWHAB; levels 0-1
- PINK1: levels 0-1. PINK1   MOMP [1,max] ; positive Fact : Dissipation of the ΔΨm caused by MOMP leads to the accumulation of PINK1 (wich is not degraded anymore) on the mytochondry membrane. "Self-consumption: the interplay of autophagy and apoptosis" PMID : 24401948
- PARKIN: symbol PARK2; levels 0-1. PARK2   PINK1 [1,max] ; positive Fact : PARKIN is recruited and phosphorilated by PINK1 "Self-consumption: the interplay of autophagy and apoptosis" PMID : 24401948
- Caspase 8: symbol CASP8; levels 0-1. CASP8   TNF_R_or_DR [1,max] ; positive FLIP [1,max] ; negative Fact : CASP8 is activated be TNF receptors or Death receptors. This activation is competitively inhibited by FLIP activation. "Self-consumption: the interplay of autophagy and apoptosis" PMID : 24401948 "Caspases: a molecular switch node in the crosstalk between autophagy and apoptosis." PMID : 25285039
- DAPK: symbol DAPK1; levels 0-1. DAPK1  ERK [1,max] ; positive Fact : Phosphorilation of DAPK at Ser 735 by ERK increase its catalitic activity. "The Beclin 1 network regulates autophagy and apoptosis" PMID : 21311563  TP53_nuc [1,max] ; positive Fact : Transcription activation of DAPK1 by TP53 "Regulation of autophagy by stress-responsive transcription factors" PMID : 23726895  Ca_cyto [1,max] ; positive Fact : cytosolic calcium can activate DAPK1 "Calcium homeostasis and ER stress in control of autophagy in cancer cells" PMID: 25821797
- ERK_cytosolique: symbol MAP3K; levels 0-1. MAP3K  MAP2K1 [1,max] ; positive Fact : Post-translationnal activation "A Non-canonical MEK_ERK Signaling Pathway Regulates Autophagy via Regulating Beclin 1" PMID : 19520853
- PKD: symbol PRKD1; levels 0-1. PRKD1    DAPK [1,max] ; positive Fact : DAPK phosphorilate PKD, wich increase its kinase activity toward JNK Organism : HEK293 Confidence : 8/10 "DAP kinase regulates JNK signaling by binding and activating protein kinase D under oxidative stress" PMID : 17703233
- MEK: symbol MAP2K1; levels 0-1. PRKA [1,max] ; positive Fact : MAP2K1 (MEK) is a downstream target of PRKA under starvation condition "A Non-canonical MEK_ERK Signaling Pathway Regulates Autophagy via Regulating Beclin 1" PMID : 19520853  RAF [1,max] ; positive Fact : This is a canonical pathway of MAP2K activation. "RAS Interaction with PI3K: More Than Just Another Effector Pathway" PMID : 21779497
- Lysosome production: symbol Lysosome_prod; levels 0-1. TFEB [1,max] ; positive Fact : TFEB activate the transcription of various genes implicated in the production of lysosomes "A Non-canonical MEK_ERK Signaling Pathway Regulates Autophagy via Regulating Beclin 1" PMID : 19520853
- BCL2: levels 0-1. Keap1 [1,max] ; negative Fact : Keap1 et Bcl-2 coprécipite (vice versa). Interaction avec le domaine BH2 de Bcl-2. Cela entraine l'ubiquitination et la degradation de Bcl-2. Correlation inverse entre l'expression proteique de Keap1 et Bcl-2. Anti-oxidant TBHQ disrupt this interaction. Personnal comment : Strong methodology Confidence : 9/10 "INrf2 (Keap1) targets Bcl-2 degradation and controls cellular apoptosis" PMID : 20865015   MAPK8 [1,max] ; negative Fact : MAPK8 (JNK) both prevent the interaction of BCL2 with BECN1 and prevent its antiapoptotic action "Self-consumption: the interplay of
- H2O2: levels 0-1. "The IP3 receptor–mitochondria connection in apoptosis and autophagy" PMID: 21146562
- MTOR_C2: levels 0-1. TSC2 [1,max] ; positive "The PTEN–PI3K pathway of feedbacks and cross-talks" PMID : 18794886
- BID: levels 0-1. CASP8 [1,max] ; positive Fact : BID is cleaved by caspase 8, and its cleaved form can activate MOMP through BAX and BAK. "Fractional killing arises from cell‐to‐cell variability in overcoming a caspase activity threshold" PMID: 25953765
- FLIP: levels 0-1. [CORRECTED 2026-09: FLIP now downstream of NFkappaB, not TNF_R_or_DR directly - FLIP/CFLAR is an NF-kB target gene induced after receptor engagement (Micheau & Tschopp 2003; Kreuz 2001), not simultaneous with it.]   "Caspases: a molecular switch node in the crosstalk between autophagy and apoptosis." PMID : 25285039
- RAS: levels 0-1. SOS [1,max] ; positive Fact : RAS is activated by SOS, following RTKs activation. "RAS Interaction with PI3K: More Than Just Another Effector Pathway" PMID : 21779497
- RAF: levels 0-1. RAS [1,max] ; positive Fact : Activated RAS activates RAF "RAS Interaction with PI3K: More Than Just Another Effector Pathway" PMID : 21779497
- SOS: levels 0-1. GRB2 [1,max] ; positive Fact : when GRB2 is bound to RTK, it activates SOS. "RAS Interaction with PI3K: More Than Just Another Effector Pathway" PMID : 21779497
- GRB2: levels 0-1. RTK [1,max] ; positive Fact : Ligand bound RTK bind GRB2 "RAS Interaction with PI3K: More Than Just Another Effector Pathway" PMID : 21779497
- GAB: levels 0-1. GRB2 [1,max] ; positive Fact : When GRB2 is bound to RTK, it can bind GAB. "RAS Interaction with PI3K: More Than Just Another Effector Pathway" PMID : 21779497
- EGFR: levels 0-1. Growth_factor [1,max] ; positive Fact: Receptor Tyrosine Kinases are activated by binding of growth factors "RAS Interaction with PI3K: More Than Just Another Effector Pathway" PMID : 21779497
- Insuline: levels 0-1; fixed
- JIP: levels 0-1. Tubulin [1,max] ; positive Fact : Tubulin hyperacitaltion is required for the activity of JIP toward JNK "Starvation-induced Hyperacetylation of Tubulin Is Required for the Stimulation of Autophagy by Nutrient Deprivation" PMID: 20484055
- Kinesin_1: levels 0-1. Tubulin [1,max] ; positive Fact : Tubulin acetilation is required for kinesin-1 to bind MAPK8 and activate it. "Starvation-induced Hyperacetylation of Tubulin Is Required for the Stimulation of Autophagy by Nutrient Deprivation" PMID: 20484055
- Tubulin: levels 0-1. AA_Starvation [1,max] ; positive Fact : During starvation, Tubulin is hyperacetylated, changing its conformation and modulating its protein environement. "Starvation-induced Hyperacetylation of Tubulin Is Required for the Stimulation of Autophagy by Nutrient Deprivation" PMID: 20484055
- WIPI-1: symbol WIPI_1; levels 0-1. PI3P [1,max] ; positive Fact : WIPI-1 bind to PI3P produced by PIK3C3 and participate in autophagosome formation. "Calcium-permeable ion channels in control of autophagy and cancer." PMID: 24106480
- SP1: levels 0-1. mRNA_SP1 [1,max] ; positive "Sp1 is involved in H2O2-induced PUMA gene expression and apoptosis in colorectal cancer cells" PMID: 18811981 "Sp1 and p73 activate PUMA following serum starvation" PMID: 18579560
- mRNA_BBC3: levels 0-1. SP1 [1,max] ; positive Fact : SP1 and BBC3 seems to mediate apoptosis when ROS levels are high. SP1 is a transcription factor of BBC3. MRNA_BBC3 increase when H2O2 level is high, and silencing of SP1 suppress this effect. "Sp1 is involved in H2O2-induced PUMA gene expression and apoptosis in colorectal cancer cells" PMID: 18811981 "Sp1 and p73 activate PUMA following serum starvation" PMID: 18579560
- ER_stress: levels 0-1. Glucose_starv [1,max] ; positive O_stress [1,max] ; positive  AA_Starvation [1,max] ; positive Fact : During AA starv, UPR is triggered "ATF4-dependent transcription mediates signaling of amino acid limitation." PMID: 19800252
- Glucose_starvation: symbol Glucose_starv; levels 0-1; fixed
- Ca_cyto: levels 0-1. ER_stress [1,max] ; positive Fact : During ER_stress, Calcium is released in the cytosole, wich activate CAMKKB and DAPK1 "Calcium homeostasis and ER stress in control of autophagy in cancer cells" PMID: 25821797
- CAMKKB: levels 0-1. Ca_cyto [1,max] ; positive Fact : cytosolic Calcium can activate CAMMKB, wich activates PRKA "Calcium homeostasis and ER stress in control of autophagy in cancer cells" PMID: 25821797
- IRE1: levels 0-1. ER_stress [1,max] ; positive Fact : IRE1 is activated by ER_stress "Calcium homeostasis and ER stress in control of autophagy in cancer cells" PMID: 25821797
- IP3R: levels 0-1. ER_stress [1,max] ; positive Fact : During ER-stre, IP3R is placed in front of VDAC mitochondrial channels, hence they transfer Calcium to the mitochondria. They also release some calcium in the cytoplasm. "The IP3 receptor–mitochondria connection in apoptosis and autophagy" PMID: 21146562
- IP3R in phase with VDAC: symbol IP3R_VDAC; levels 0-1. IP3R [1,max] ; positive Fact : when the VDAC and IP3R at in front of each other and IP3R is activated, Ca is transfered to the mitochondria "The IP3 receptor–mitochondria connection in apoptosis and autophagy" PMID: 21146562
- Mitochondrial_overcharge: symbol Mito_overcharge; levels 0-1. IP3R_VDAC [1,max] ; positive Fact : Transfer of Ca in the mitochondria through IP3R and VDAC overactivate mitochondria, thus gradually damaging it and producing ROS. "The IP3 receptor–mitochondria connection in apoptosis and autophagy" PMID: 21146562
- mRNA_CHOP: levels 0-1. ATF4 [1,max] ; positive Fact : CHOP transcription is increased during ER stress, because of ATF4 transcription factor. "The impact of the endoplasmic reticulum protein-folding environment on cancer development" PMID: 25145482 "Mechanisms of ER Stress-Mediated Mitochondrial Membrane Permeabilization" PMID: 20169117
- CHOP: levels 0-1. mRNA_CHOP [1,max] ; positive Fact : when chop is activated, it can induce the transcription of BCL2L11 "Mechanisms of ER Stress-Mediated Mitochondrial Membrane Permeabilization" PMID: 20169117 "The impact of the endoplasmic reticulum protein-folding environment on cancer development" PMID: 25145482
- mRNA_BCL2: levels 0-1
- mRNA_BCL2L11: levels 0-1. "Mechanisms of ER Stress-Mediated Mitochondrial Membrane Permeabilization" PMID: 20169117 "The impact of the endoplasmic reticulum protein-folding environment on cancer development" PMID: 25145482
- CHOP_sustained: levels 0-1. CHOP [1,max] ; positive Fact: during prolonged ER stress, it seems that the sustained activity of CHOP allow BCL2L11 to escpae from its inhibition (notably MAPK8) "Mechanisms of ER Stress-Mediated Mitochondrial Membrane Permeabilization" PMID: 20169117 "The impact of the endoplasmic reticulum protein-folding environment on cancer development" PMID: 25145482
- ROMO1: levels 0-1
- mRNA_ROMO1: levels 0-1
- mRNA_ATF4: levels 0-1. EIF2AK3 [1,max] ; positive Fact : During UPR, ATF4 expression is induced by PERK (and also by GCN2). "ATF4-dependent transcription mediates signaling of amino acid limitation." PMID: 19800252
- ATF4: levels 0-1
- mRNA_SP1: levels 0-1. H2O2 [1,max] ; positive Fact : SP1 mRNA level increase when H202 levels are high. "Sp1 is involved in H2O2-induced PUMA gene expression and apoptosis in colorectal cancer cells" PMID: 18811981 "Sp1 and p73 activate PUMA following serum starvation" PMID: 18579560
- SP1_sustained: levels 0-1
- DNA_damage: levels 0-1; fixed
- CDKN2A: levels 0-1
- p21_sustained: levels 0-1
- Senescence: levels 0-1
- Autophagy: levels 0-1
- SQSTM1: levels 0-1
- Autophagy_sustained: levels 0-1

Logical rules
- Apoptosis: level 1 if Caspase_3_6_7_C; otherwise 0
   inputs: Caspase3/6/7 complexe (activates)
- Proliferation: level 1 if EIF4E and Cell_cycle; otherwise 0
   inputs: eIF4E (activates), Cell_cycle (activates)
- Nrf2: level 1 if not KEAP1 and not GSK3A and EIF2AK3; otherwise 0
   inputs: GSK-3 (inhibits), Keap1 (inhibits), PERK (activates)
- Keap1: level 1 if not SQSTM1; otherwise 0
   inputs: p21_CDKN1A_waf1 (inhibits), O_stress (inhibits), SQSTM1 (inhibits), H2O2 (inhibits)
- GSK-3: level 1 if not AKT1 and not RPS6KB1; otherwise 0
   inputs: Akt (inhibits), S6K (inhibits)
- Nqo1: level 1 if NFE2L2; otherwise 0
   inputs: Nrf2 (activates)
- LKB1: level 1 if ATM; otherwise 0
   inputs: ATM (activates)
- ATM: level 1 if O_stress; level 1 if O_stress or DNA_damage; otherwise 0
   inputs: O_stress (activates), DNA_damage (activates)
- Ulk_Complexe: level 1 if ATG13 and ULK1 and RB1CC1 and TRAF6; otherwise 0
   inputs: TRAF6 (activates), Ulk1 (activates), FIP200 (activates), Atg13 (activates)
- p21_CDKN1A_waf1: level 1 if TP53_nuc; otherwise 0
   inputs: p53_nuclear (activates)
- p53_nuclear: level 1 if NQO1 and not MDM2 and not FOXO; otherwise 0
   inputs: FOXO (inhibits), Nqo1 (activates), Mdm2 (inhibits)
- FOXO: level 1 if O_stress and (not AKT1 or MAPK8); otherwise 0
   inputs: O_stress (activates), JNK (inhibits), Akt (inhibits)
- mTor_C1: level 1 if RPTOR and RHEB and not FKBP8; otherwise 0
   inputs: Rheb (activates), Raptor (activates), FKBP38 (inhibits)
- Atg13: level 1 if not MTOR; otherwise 0
   inputs: mTor_C1 (inhibits)
- FIP200: level 1 if not TP53_cyto; otherwise 0
   inputs: p53_cyto (inhibits)
- p53_cyto: level 1 if NQO1 and not MDM2 and FOXO and not AA_Starvation; otherwise 0
   inputs: FOXO (activates), Nqo1 (activates), AA_Starvation (inhibits), Mdm2 (inhibits)
- Ulk1: level 1 if PRKA and not MTOR; otherwise 0
   inputs: AMPK (activates), mTor_C1 (inhibits)
- AMPK: level 1 if (STK11 or CAMKKB or AA_Starvation or not Growth_factor) and not ULK1; otherwise 0
   inputs: LKB1 (activates), Growth_factor (inhibits), AA_Starvation (activates), CAMKKB (activates), Ulk1 (inhibits)
- PERK: level 1 if ER_stress; otherwise 0
   inputs: ER_stress (activates)
- Raptor: level 1 if not PRKA and RRAGA; otherwise 0
   inputs: AMPK (inhibits), RagA_and_B (activates)
- TSC2_C: level 1 if PRKA and not AKT1; otherwise 0
   inputs: AMPK (activates), Akt (inhibits)
- AMBRA1: level 1 if ULK1 and not MTOR and not Caspase_3_6_7_C; otherwise 0
   inputs: Ulk1 (activates), mTor_C1 (inhibits), Caspase3/6/7 complexe (inhibits)
- Mdm2: level 1 if (NFE2L2 or AKT1) and not ATM; otherwise 0
   inputs: ATM (inhibits), Akt (activates), Nrf2 (activates)
- Bcl2_BECN1_complexe: level 1 if not MAP3K and not MAPK8 and not DAPK1 and BECN1 and BCL2 and not BBC3; otherwise 0
   inputs: JNK (inhibits), Puma (inhibits), DAPK (inhibits), ERK_cytosolique (inhibits), BCL2 (activates), Beclin1 (activates)
- Beclin1: level 1 if not BCL2_BECN1_C and Ulk_C and AMBRA1 and TRAF6 and not BCL2L11 and not Caspase_3_6_7_C and not YWHAB; otherwise 0
   inputs: AMBRA1 (activates), TRAF6 (activates), BIM (inhibits), Bcl2_BECN1_complexe (inhibits), Caspase3/6/7 complexe (inhibits), 14-3-3 (inhibits), Ulk_Complexe (activates)
- Akt: level 1 if (PIK3CA and not PPP2R) or (MTOR_C2 and PIK3CA); otherwise 0
   inputs: MTOR_C2 (activates), PP2A (inhibits), PI3K_C1 (activates)
- PI3K_C1: level 1 if not PTEN and not IKBKB and (EGFR or GAB or RAS or PDGFRA or IRS1); otherwise 0
   inputs: IRS1 (activates), PTEN (inhibits), RAS (activates), PDGFRA_and_B (activates), EGFR (activates), IKBKB (inhibits), GAB (activates)
- RagA_and_B: level 1 if not AA_Starvation or Autop_digestion; otherwise 0
   inputs: AA_Starvation (inhibits), Autop_digestion (activates)
- Atg14L: level 1 if BECN1; otherwise 0
   inputs: Beclin1 (activates)
- VPS34: level 1 if BECN1 and (ATG14 or UVRAG); otherwise 0
   inputs: UVRAG_Free (activates), Beclin1 (activates), Atg14L (activates)
- Rab7: level 1 if UVRAG and MON1A; otherwise 0
   inputs: Mon1_Ccz1_C (activates), UVRAG_Free (activates)
- UVRAG_Free: level 1 if BECN1; otherwise 0
   inputs: Beclin1 (activates)
- PI3P: level 1 if PIK3C3; otherwise 0
   inputs: VPS34 (activates)
- LC3-II: level 1 if ATG3; otherwise 0
   inputs: Atg3 (activates)
- Atg3: level 1 if Atg16L_Atg5_Atg12; otherwise 0
   inputs: Atg16L_Atg5_Atg12 (activates)
- S6K: level 1 if MTOR; otherwise 0
   inputs: mTor_C1 (activates)
- IRS1: level 1 if not RPS6KB1 and Insuline; otherwise 0
   inputs: Insuline (activates), S6K (inhibits)
- PTEN: level 1 if ROCK and not NEDD4; otherwise 0
   inputs: NEDD4-1 (inhibits), ROCK (activates)
- Autophago_synthesis: level 1 if MAP1LC3A_II and WIPI_1; otherwise 0
   inputs: LC3-II (activates), WIPI-1 (activates)
- Autophagosome_maturation: level 1 if RAB7A and Atphgo_form; otherwise 0
   inputs: Rab7 (activates), Autophago_synthesis (activates)
- Rheb: level 1 if not TSC2; otherwise 0
   inputs: TSC2_C (inhibits)
- FKBP38: level 1 if not RHEB; otherwise 0
   inputs: Rheb (inhibits)
- PP2A: level 1 if FOXO; otherwise 0
   inputs: FOXO (activates)
- PDGFRA_and_B: level 1 if not MTOR; otherwise 0
   inputs: mTor_C1 (inhibits)
- eIF4E: level 1 if not EIF4EBP1; otherwise 0
   inputs: 4E-BP1 (inhibits)
- RhoA: level 1 if not PIK3CA; otherwise 0
   inputs: PI3K_C1 (inhibits)
- ROCK: level 1 if RHOA; otherwise 0
   inputs: RhoA (activates)
- NEDD4-1: level 1 if PIK3CA; otherwise 0
   inputs: PI3K_C1 (activates)
- 4E-BP1: level 1 if not MTOR; otherwise 0
   inputs: mTor_C1 (inhibits)
- TRAF6: level 1 if AMBRA1; level 1 if AMBRA1 or SQSTM1; otherwise 0
   inputs: AMBRA1 (activates), SQSTM1 (activates)
- TFEB: level 1 if not MTOR and not MAP3K; otherwise 0
   inputs: ERK_cytosolique (inhibits), mTor_C1 (inhibits)
- cMyc: level 1 if not AMBRA1 and not GSK3A and MAP3K; otherwise 0
   inputs: AMBRA1 (inhibits), GSK-3 (inhibits), ERK_cytosolique (activates)
- Mon1_Ccz1_C: level 1 if PI3P; otherwise 0
   inputs: PI3P (activates)
- Atg16L_Atg5_Atg12: level 1 if PI3P; otherwise 0
   inputs: PI3P (activates)
- NFκB: level 1 if not NFKBIA; otherwise 0
   inputs: IκB (inhibits)
- IKBKB: level 1 if TRAF6 or TNF_R_or_DR; otherwise 0
   inputs: TRAF6 (activates), TNF_receptor and trail receptor (activates)
- IκB: level 1 if not IKBKB; otherwise 0
   inputs: IKBKB (inhibits)
- Autop_digestion: level 1 if Atphgo_mat; otherwise 0
   inputs: Autophagosome_maturation (activates)
- pRB: level 1 if p21; level 1 if p21 or CDKN2A; otherwise 0
   inputs: p21_CDKN1A_waf1 (activates), CDKN2A (activates)
- Cell_cycle: level 1 if not pRB; otherwise 0
   inputs: pRB (inhibits)
- Bax: level 1 if not BCL2 and (BID or BCL2L11 or BBC3); otherwise 0
   inputs: BIM (activates), Puma (activates), BID (activates), BCL2 (inhibits)
- Puma: level 1 if (not Atphgo_mat and mRNA_BBC3) or (Atphgo_mat and mRNA_BBC3 and SP1_sustained); otherwise 0
   inputs: mRNA_BBC3 (activates), SP1_sustained (activates), Autophagosome_maturation (inhibits)
- Mitoch permeability: level 1 if BAX and not (PARK2 and Atphgo_mat); otherwise 0
   inputs: Autophagosome_maturation (inhibits), Bax (activates), PARKIN (inhibits)
- Cytochrome C: level 1 if MOMP; otherwise 0
   inputs: Mitoch permeability (activates)
- Caspase 9/APAF1 complexe: level 1 if Cyt_C; otherwise 0
   inputs: Cytochrome C (activates)
- Caspase3/6/7 complexe: level 1 if Caspase9_APAF1_C or CASP8; otherwise 0
   inputs: Caspase 9/APAF1 complexe (activates), Caspase 8 (activates)
- BIM: level 1 if (mRNA_BCL2L11 and not MAPK8 and not Atphgo_mat) or (mRNA_BCL2L11 and CHOP_sustained); otherwise 0
   inputs: CHOP_sustained (activates), JNK (inhibits), Autophagosome_maturation (inhibits), mRNA_BCL2L11 (activates)
- JNK: level 1 if PRKD1 or (Kinesin_1 and JIP) or IRE1; otherwise 0
   inputs: IRE1 (activates), Kinesin_1 (activates), JIP (activates), PKD (activates)
- 14-3-3: level 1 if AKT1; otherwise 0
   inputs: Akt (activates)
- PINK1: level 1 if MOMP; otherwise 0
   inputs: Mitoch permeability (activates)
- PARKIN: level 1 if PINK1; otherwise 0
   inputs: PINK1 (activates)
- Caspase 8: level 1 if TNF_R_or_DR and not FLIP; otherwise 0
   inputs: TNF_receptor and trail receptor (activates), FLIP (inhibits)
- DAPK: level 1 if MAP3K or Ca_cyto; otherwise 0
   inputs: ERK_cytosolique (activates), Ca_cyto (activates)
- ERK_cytosolique: level 1 if O_stress; otherwise 0
   inputs: O_stress (activates)
- PKD: level 1 if DAPK1; otherwise 0
   inputs: DAPK (activates)
- MEK: level 1 if (not PRKA and RAF) or MAP3K; otherwise 0
   inputs: AMPK (activates), ERK_cytosolique (activates), RAF (activates)
- Lysosome production: level 1 if TFEB; otherwise 0
   inputs: TFEB (activates)
- BCL2: level 1 if not KEAP1 and not MAPK8 and mRNA_BCL2; otherwise 0
   inputs: JNK (inhibits), Keap1 (inhibits), mRNA_BCL2 (activates)
- H2O2: level 1 if (not Mito_overcharge and (ROMO1 or (Autophagy_sustained and SQSTM1))) or Mito_overcharge; otherwise 0
   inputs: Autophagy_sustained (activates), ROMO1 (activates), Mitochondrial_overcharge (activates), SQSTM1 (activates)
- MTOR_C2: level 1 if TSC2; otherwise 0
   inputs: TSC2_C (activates)
- BID: level 1 if CASP8; otherwise 0
   inputs: cMyc (activates), Caspase 8 (activates)
- FLIP: level 1 if NFkappaB; otherwise 0
   inputs: NFκB (activates)
- RAS: level 1 if SOS; otherwise 0
   inputs: SOS (activates)
- RAF: level 1 if RAS; otherwise 0
   inputs: RAS (activates)
- SOS: level 1 if GRB2; otherwise 0
   inputs: GRB2 (activates)
- GRB2: level 1 if EGFR; otherwise 0
   inputs: EGFR (activates)
- GAB: level 1 if GRB2; otherwise 0
   inputs: GRB2 (activates)
- EGFR: level 1 if Growth_factor; otherwise 0
   inputs: Growth_factor (activates)
- JIP: level 1 if Tubulin; otherwise 0
   inputs: Tubulin (activates)
- Kinesin_1: level 1 if Tubulin; otherwise 0
   inputs: Tubulin (activates)
- Tubulin: level 1 if AA_Starvation; otherwise 0
   inputs: AA_Starvation (activates)
- WIPI-1: level 1 if PI3P; otherwise 0
   inputs: PI3P (activates)
- SP1: level 1 if mRNA_SP1; otherwise 0
   inputs: mRNA_SP1 (activates)
- mRNA_BBC3: level 1 if SP1 or CHOP_sustained; otherwise 0
   inputs: CHOP_sustained (activates), SP1 (activates)
- ER_stress: level 1 if O_stress or Glucose_starv or AA_Starvation; otherwise 0
   inputs: O_stress (activates), Glucose_starvation (activates), AA_Starvation (activates)
- Ca_cyto: level 1 if ER_stress; otherwise 0
   inputs: ER_stress (activates)
- CAMKKB: level 1 if Ca_cyto; otherwise 0
   inputs: Ca_cyto (activates)
- IRE1: level 1 if ER_stress; otherwise 0
   inputs: ER_stress (activates)
- IP3R: level 1 if ER_stress; otherwise 0
   inputs: ER_stress (activates)
- IP3R in phase with VDAC: level 1 if IP3R; otherwise 0
   inputs: IP3R (activates)
- Mitochondrial_overcharge: level 1 if IP3R_VDAC; otherwise 0
   inputs: IP3R in phase with VDAC (activates)
- mRNA_CHOP: level 1 if ATF4; otherwise 0
   inputs: ATF4 (activates)
- CHOP: level 1 if mRNA_CHOP; otherwise 0
   inputs: mRNA_CHOP (activates)
- mRNA_BCL2: level 1 if not CHOP; otherwise 0
   inputs: CHOP (inhibits)
- mRNA_BCL2L11: level 1 if CHOP or TP53_nuc; otherwise 0
   inputs: p53_nuclear (activates), CHOP (activates)
- CHOP_sustained: level 1 if CHOP; otherwise 0
   inputs: CHOP (activates)
- ROMO1: level 1 if mRNA_ROMO1; otherwise 0
   inputs: mRNA_ROMO1 (activates)
- mRNA_ROMO1: level 1 if not Growth_factor; otherwise 0
   inputs: Growth_factor (inhibits)
- mRNA_ATF4: level 1 if EIF2AK3; otherwise 0
   inputs: PERK (activates)
- ATF4: level 1 if mRNA_ATF4; otherwise 0
   inputs: mRNA_ATF4 (activates)
- mRNA_SP1: level 1 if H2O2; otherwise 0
   inputs: H2O2 (activates)
- SP1_sustained: level 1 if SP1; otherwise 0
   inputs: SP1 (activates)
- CDKN2A: level 1 if ATM; otherwise 0
   inputs: ATM (activates)
- p21_sustained: level 1 if p21; otherwise 0
   inputs: p21_CDKN1A_waf1 (activates)
- Senescence: level 1 if (pRB and p21_sustained) or (pRB and CDKN2A); otherwise 0
   inputs: CDKN2A (activates), p21_sustained (activates), pRB (activates)
- Autophagy: level 1 if Atphgo_form or Atphgo_mat; otherwise 0
   inputs: Autophagosome_maturation (activates), Autophago_synthesis (activates)
- SQSTM1: level 1 if not Autop_digestion; otherwise 0
   inputs: Autop_digestion (inhibits)
- Autophagy_sustained: level 1 if Autophagy; otherwise 0
   inputs: Autophagy (activates)